Organisms with evidence: Saccharum officinarum
Source: PlantCyc 17.0

Reactions in order:
1. glycerone phosphate + L-alanine <=> serinol phosphate + pyruvate (EC 2.6.1)
   enzyme: dihydroxyacetone phosphate transaminase [Saccharum officinarum], gene not recorded
2. serinol phosphate + H2O => serinol + phosphate (EC 3.1.3)
   enzyme: serinol phosphate phosphatase [Saccharum officinarum], gene not recorded

Pathway name: serinol biosynthesis

Identifier: PWY-6456
Pathway class: Amide, Amidine, Amine, and Polyamine Biosynthesis
References: PMID 16592362, 16660234, 14711685, 10617602, 15588891

Summary:
General Background Serinol is a free amine. It was only recently detected from a plant species. It was found from sugarcane leaf surface. Water-wash of sugarcane leaves containing serinol was found to activate toxin production in Helminthosporium sacchari, a fungal pathogen that causes the eyespot disease of sugarcane [PMID 16592362]. This interesting discovery suggests that pathogenic organisms can use host metabolic intermediates as compounds to regulate aspects of their pathogenicity, such as toxin production [PMID 16592362]. In addition to plants, serinol was also found in rhizobia bacteria Bradyrhizobium elkanii. Serinol derivatives dihydrorhizobitoxine and rhizobitoxine were reported to play a positive role in symbiosis between Bradyrhizobium strains and their host legumes by reducing the amount of ethylene synthesized by the hosts and thus decreasing the negative effect of ethylene on nodulation [PMID 14711685]. In addition, N-Acylated serinol was shown to induce apoptosis in neuroblastoma cells, indicating a therapeutic potential of N-acylated serinol for treatment of cancer in the nervous system [PMID 10617602]. Serinol was also indicated as a good monomer for synthetic polyester production [PMID 15588891]. About This Pathway In sugarcane, serinol is biosynthesized from dihydroxyacetone phosphate via a two-step pathway. Enzyme activities catalyzing both of the reactions have been detected in sugarcane cell free extracts [PMID 16660234].
